TP53TG5
Organism: Homo sapiens
Identifier: Q9Y2B4
Protein name: TP53-target gene 5 protein

Regulation collected from pathway and interaction resources:
- CSNK1A1 (Casein kinase I isoform alpha) activates TP53TG5 [SPIKE; PMID 18246126]
- TP53 (Cellular tumor antigen p53) induces transcription of TP53TG5 [RegNetwork, TFactS, TRED, DoRothEA confidence A; PMID 10719363]

Intercellular roles and location: intracellular